One subsystem of ic_1306, a genome-scale metabolic model of Escherichia coli CFT073: 271 reactions and 6 genes (part 1 of 2).

reaction | equation | compartment | EC | gene rule | PMID
3-phenylpropionate transport via diffusion (extracellular to periplasm) | Phenylpropanoate [extracellular space] <-> Phenylpropanoate [periplasm] | several | - | C_RS01780 or C_RS05045 or C_RS08560 or C_RS13075 | -
Agmatine transport via diffusion (extracellular to periplasm) | Agmatine [extracellular space] <-> Agmatine [periplasm] | several | - | C_RS01780 or C_RS05045 or C_RS08560 or C_RS13075 | -
Phosphonate transport via diffusion (extracellular to periplasm) | Phosphonate [extracellular space] <-> Phosphonate [periplasm] | several | - | C_RS01780 or C_RS05045 or C_RS08560 or C_RS13075 | -
L-Prolinylglycine transport via diffusion (extracellular to periplasm) | L-Prolinylglycine [extracellular space] <-> L-Prolinylglycine [periplasm] | several | - | C_RS01780 or C_RS05045 or C_RS08560 or C_RS13075 | -
L-proline transport via diffusion (extracellular to periplasm) | L-Proline [extracellular space] <-> L-Proline [periplasm] | several | - | C_RS08560 or C_RS13075 or C_RS01780 or C_RS05045 | -
Alpha-ketoglutarate transport via diffusion (extracellular to periplasm) | 2-Oxoglutarate [extracellular space] <-> 2-Oxoglutarate [periplasm] | several | - | C_RS01780 or C_RS05045 or C_RS08560 or C_RS13075 | -
Psicoselysine transporter via diffusion (extracellular) | Psicoselysine [extracellular space] <-> Psicoselysine [periplasm] | several | - | C_RS13075 or C_RS08560 or C_RS01780 or C_RS05045 | -
D-alanyl-D-alanine (DalaDala) transport via diffusion (extracellular to periplasm) | D-Alanyl-D-alanine [extracellular space] <-> D-Alanyl-D-alanine [periplasm] | several | - | C_RS01780 or C_RS05045 or C_RS08560 or C_RS13075 | -
Formaldehyde transport via diffusion (extracellular to periplasm) | Formaldehyde [extracellular space] <-> Formaldehyde [periplasm] | several | - | C_RS01780 or C_RS05045 or C_RS08560 or C_RS13075 | -
Phospho-L-serine transport via diffusion (extracellular to periplasm) | O-Phospho-L-serine [extracellular space] <-> O-Phospho-L-serine [periplasm] | several | - | C_RS01780 or C_RS05045 or C_RS08560 or C_RS13075 | -
L-alanine transport via diffusion (extracellular to periplasm) | L-Alanine [extracellular space] <-> L-Alanine [periplasm] | several | - | C_RS01780 or C_RS05045 or C_RS08560 or C_RS13075 | -
L-lysine transport via diffusion (extracellular to periplasm) | L-Lysine [extracellular space] <-> L-Lysine [periplasm] | several | - | C_RS01780 or C_RS05045 or C_RS08560 or C_RS13075 | -
Allantoin transport via diffusion (extracellular to periplasm) | Allantoin [extracellular space] <-> Allantoin [periplasm] | several | - | C_RS01780 or C_RS05045 or C_RS08560 or C_RS13075 | -
L-Lyxose transport via diffusion (extracellular to periplasm) | L-Lyxose [extracellular space] <-> L-Lyxose [periplasm] | several | - | C_RS01780 or C_RS05045 or C_RS08560 or C_RS13075 | -
Iron (II) transport via diffusion (extracellular to periplasm) | Fe2+ [extracellular space] <-> Fe2+ [periplasm] | several | - | C_RS01780 or C_RS05045 or C_RS08560 or C_RS13075 | -
Allose transport via diffusion (extracellular to periplasm) | D-Allose [extracellular space] <-> D-Allose [periplasm] | several | - | C_RS01780 or C_RS05045 or C_RS08560 or C_RS13075 | -
4-aminobutyrate transport via diffusion (extracellular to periplasm) | 4-Aminobutanoate [extracellular space] <-> 4-Aminobutanoate [periplasm] | several | - | C_RS01780 or C_RS05045 or C_RS08560 or C_RS13075 | -
DIMP transport via diffusion (extracellular to periplasm) | DIMP C10H12N4O7P [extracellular space] <-> DIMP C10H12N4O7P [periplasm] | several | - | C_RS01780 or C_RS05045 or C_RS08560 or C_RS13075 | -
Deoxyinosine transport via diffusion (extracellular to periplasm) | Deoxyinosine [extracellular space] <-> Deoxyinosine [periplasm] | several | - | C_RS01780 or C_RS05045 or C_RS08560 or C_RS13075 | -
Putrescine transport via diffusion (extracellular to periplasm) | Putrescine [extracellular space] <-> Putrescine [periplasm] | several | - | C_RS01780 or C_RS05045 or C_RS08560 or C_RS13075 | -
Arsenite transport via diffusion (extracellular to periplasm) | Arsenite [extracellular space] <-> Arsenite [periplasm] | several | - | C_RS01780 or C_RS05045 or C_RS08560 or C_RS13075 | -
D-xylose transport via diffusion (extracellular to periplasm) | D-Xylose [extracellular space] <-> D-Xylose [periplasm] | several | - | C_RS01780 or C_RS05045 or C_RS08560 or C_RS13075 | -
Glycero-3-phosphocholine transport via diffusion (extracellular to periplasm) | Sn-Glycero-3-phosphocholine [extracellular space] <-> Sn-Glycero-3-phosphocholine [periplasm] | several | - | C_RS01780 or C_RS05045 or C_RS08560 or C_RS13075 | -
Selenate transport via diffusion (extracellular to periplasm) | Selenate [extracellular space] <-> Selenate [periplasm] | several | - | C_RS08560 or C_RS05045 or C_RS13075 or C_RS01780 | -
D-Malate transport via diffusion (extracellular to periplasm) | D-Malate [extracellular space] <-> D-Malate [periplasm] | several | - | C_RS13075 or C_RS08560 or C_RS01780 or C_RS05045 | -
Pyridoxamine transport via diffusion (extracellular) | Pyridoxamine [extracellular space] <-> Pyridoxamine [periplasm] | several | - | C_RS13075 or C_RS05045 or C_RS08560 or C_RS01780 | -
Iron (III) transport via diffusion (extracellular to periplasm) | Iron (Fe3+) [extracellular space] <-> Iron (Fe3+) [periplasm] | several | - | C_RS01780 or C_RS05045 or C_RS08560 or C_RS13075 | -
Glycero-3-phosphoethanolamine transport via diffusion (extracellular to periplasm) | Sn-Glycero-3-phosphoethanolamine [extracellular space] <-> Sn-Glycero-3-phosphoethanolamine [periplasm] | several | - | C_RS05045 or C_RS08560 or C_RS13075 or C_RS01780 | -
Glycerophoglycerol transport via diffusion (extracellular to periplasm) | Glycerophosphoglycerol [extracellular space] <-> Glycerophosphoglycerol [periplasm] | several | - | C_RS01780 or C_RS05045 or C_RS08560 or C_RS13075 | -
Glycero-3-phospho-1-inositol transport via diffusion (extracellular to periplasm) | Sn-Glycero-3-phospho-1-inositol [extracellular space] <-> Sn-Glycero-3-phospho-1-inositol [periplasm] | several | - | C_RS01780 or C_RS05045 or C_RS08560 or C_RS13075 | -
L-aspartate transport via diffusion (extracellular to periplasm) | L-Aspartate [extracellular space] <-> L-Aspartate [periplasm] | several | - | C_RS01780 or C_RS05045 or C_RS08560 or C_RS13075 | -
Pyridoxine transport via diffusion (extracellular) | Pyridoxine [extracellular space] <-> Pyridoxine [periplasm] | several | - | C_RS13075 or C_RS05045 or C_RS08560 or C_RS01780 | -
Pyridoxal transport via diffusion (extracellular) | Pyridoxal [extracellular space] <-> Pyridoxal [periplasm] | several | - | C_RS13075 or C_RS05045 or C_RS08560 or C_RS01780 | -
Malate transport via diffusion (extracellular to periplasm) | L-Malate [extracellular space] <-> L-Malate [periplasm] | several | - | C_RS01780 or C_RS05045 or C_RS08560 or C_RS13075 | -
AMP transport via diffusion (extracellular to periplasm) | AMP [extracellular space] <-> AMP [periplasm] | several | - | C_RS13075 or C_RS05045 or C_RS08560 or C_RS01780 | -
Glycerophosphserine transport via diffusion (extracellular to periplasm) | Glycerophosphoserine [extracellular space] <-> Glycerophosphoserine [periplasm] | several | - | C_RS01780 or C_RS05045 or C_RS08560 or C_RS13075 | -
S-methyl-L-methionine transport via diffusion (extracellular to periplasm) | S-Methyl-L-methionine [extracellular space] <-> S-Methyl-L-methionine [periplasm] | several | - | C_RS01780 or C_RS05045 or C_RS08560 or C_RS13075 | -
L-serine transport via diffusion (extracellular to periplasm) | L-Serine [extracellular space] <-> L-Serine [periplasm] | several | - | C_RS01780 or C_RS05045 or C_RS08560 or C_RS13075 | -
Mannitol transport via diffusion (extracellular to periplasm) | D-Mannitol [extracellular space] <-> D-Mannitol [periplasm] | several | - | C_RS01780 or C_RS05045 or C_RS08560 or C_RS13075 | -
GlcNAc-anhMurNAc transport via diffusion (extracellular to periplasm) | N-Acetyl-D-glucosamine(anhydrous)N-Acetylmuramic acid [extracellular space] <-> N-Acetyl-D-glucosamine(anhydrous)N-Acetylmuramic acid [periplasm] | several | - | C_RS01780 or C_RS05045 or C_RS08560 or C_RS13075 | -
Mannose 6-phosphate transport via diffusion (extracellular to periplasm) | D-Mannose 6-phosphate [extracellular space] <-> D-Mannose 6-phosphate [periplasm] | several | - | C_RS01780 or C_RS05045 or C_RS08560 or C_RS13075 | -
Pyruvate transport via diffusion (extracellular to periplasm) | Pyruvate [extracellular space] <-> Pyruvate [periplasm] | several | - | C_RS01780 or C_RS05045 or C_RS08560 or C_RS13075 | -
2-O-alpha-mannosyl-D-glycerate transport via diffusion (extracellular to periplasm) | 2(alpha-D-Mannosyl)-D-glycerate [extracellular space] <-> 2(alpha-D-Mannosyl)-D-glycerate [periplasm] | several | - | C_RS01780 or C_RS05045 or C_RS08560 or C_RS13075 | -
Beta-alanine transport via diffusion (extracellular to periplasm) | Beta-Alanine [extracellular space] <-> Beta-Alanine [periplasm] | several | - | C_RS01780 or C_RS05045 or C_RS08560 or C_RS13075 | -
Glucose 6-phosphate transport via diffusion (extracellular to periplasm) | D-Glucose 6-phosphate [extracellular space] <-> D-Glucose 6-phosphate [periplasm] | several | - | C_RS01780 or C_RS05045 or C_RS08560 or C_RS13075 | -
D-galactose 1-phosphate transport via diffusion (extracellular to periplasm) | Alpha-D-Galactose 1-phosphate [extracellular space] <-> Alpha-D-Galactose 1-phosphate [periplasm] | several | - | C_RS01780 or C_RS05045 or C_RS08560 or C_RS13075 | -
Beta D-galactose transport via diffusion (extracellular to periplasm) | Beta D-Galactose [extracellular space] <-> Beta D-Galactose [periplasm] | several | - | C_RS01780 or C_RS05045 or C_RS08560 or C_RS13075 | -
D-mannose transport via diffusion (extracellular to periplasm) | D-Mannose [extracellular space] <-> D-Mannose [periplasm] | several | - | C_RS01780 or C_RS05045 or C_RS08560 or C_RS13075 | -
Quinate transport via diffusion (extracellular to periplasm) | Quinate [extracellular space] <-> Quinate [periplasm] | several | - | C_RS13075 or C_RS08560 or C_RS01780 or C_RS05045 | -
Manganese (Mn+2) transport via diffusion (extracellular to periplasm) | Manganese [extracellular space] <-> Manganese [periplasm] | several | - | C_RS01780 or C_RS05045 or C_RS08560 or C_RS13075 | -
Shikimate transport via diffusion (extracellular to periplasm) | Shikimate [extracellular space] <-> Shikimate [periplasm] | several | - | C_RS01780 or C_RS05045 or C_RS08560 or C_RS13075 | -
Molybdate transport via diffusion (extracellular to periplasm) | Molybdate [extracellular space] <-> Molybdate [periplasm] | several | - | C_RS01780 or C_RS05045 or C_RS08560 or C_RS13075 | -
L-galactonate transport via diffusion (extracellular to periplasm) | L-Galactonate [extracellular space] <-> L-Galactonate [periplasm] | several | - | C_RS13075 or C_RS08560 or C_RS05045 or C_RS01780 | -
D-arabinose transport via diffusion (extracellular to periplasm) | D Arabinose [extracellular space] <-> D Arabinose [periplasm] | several | - | C_RS01780 or C_RS05045 or C_RS08560 or C_RS13075 | -
Ribose 5-phosphate transport via diffusion (extracellular to periplasm) | Alpha-D-Ribose 5-phosphate [extracellular space] <-> Alpha-D-Ribose 5-phosphate [periplasm] | several | - | C_RS01780 or C_RS05045 or C_RS08560 or C_RS13075 | -
Ribose transport via diffusion (extracellular to periplasm) | D-Ribose [extracellular space] <-> D-Ribose [periplasm] | several | - | C_RS01780 or C_RS05045 or C_RS08560 or C_RS13075 | -
L-rhamnose transport via diffusion (extracellular to periplasm) | L-Rhamnose [extracellular space] <-> L-Rhamnose [periplasm] | several | - | C_RS13075 or C_RS01780 or C_RS05045 or C_RS08560 | -
Formate transport via diffusion (extracellular to periplasm) | Formate [extracellular space] <-> Formate [periplasm] | several | - | C_RS01780 or C_RS05045 or C_RS08560 or C_RS13075 | -
Biotin transport via diffusion (extracellular to periplasm) | Biotin [extracellular space] <-> Biotin [periplasm] | several | - | C_RS13075 or C_RS08560 or C_RS01780 or C_RS05045 | -
D-galactonate transport via diffusion (extracellular to periplasm) | D-Galactonate [extracellular space] <-> D-Galactonate [periplasm] | several | - | C_RS01780 or C_RS05045 or C_RS08560 or C_RS13075 | -
Selenite transport via diffusion (extracellular to periplasm) | Selenite [extracellular space] <-> Selenite [periplasm] | several | - | C_RS08560 or C_RS05045 or C_RS13075 or C_RS01780 | -
D-galactarte transport via diffusion (extracellular to periplasm) | D-Galactarate [extracellular space] <-> D-Galactarate [periplasm] | several | - | C_RS01780 or C_RS05045 or C_RS08560 or C_RS13075 | -
Butanesulfonate transport via diffusion (extracellular to periplasm) | Butanesulfonate [extracellular space] <-> Butanesulfonate [periplasm] | several | - | C_RS01780 or C_RS05045 or C_RS08560 or C_RS13075 | -
SO2 transport via diffusion (extracellular to periplasm) | Sulfur dioxide [extracellular space] <-> Sulfur dioxide [periplasm] | several | - | C_RS01780 or C_RS05045 or C_RS08560 or C_RS13075 | -
Butyrate transport via diffusion (extracellular to periplasm) | Butyrate (n-C4:0) [extracellular space] <-> Butyrate (n-C4:0) [periplasm] | several | - | C_RS01780 or C_RS05045 or C_RS08560 or C_RS13075 | -
Sulfite transport via diffusion (extracellular to periplasm) | Sulfite [extracellular space] <-> Sulfite [periplasm] | several | - | C_RS01780 or C_RS05045 or C_RS08560 or C_RS13075 | -
Melibiose transport via diffusion (extracellular to periplasm) | Melibiose [extracellular space] <-> Melibiose [periplasm] | several | - | C_RS01780 or C_RS05045 or C_RS08560 or C_RS13075 | -
Methanol transport via diffusion (extracellular to periplasm) | Methanol [extracellular space] <-> Methanol [periplasm] | several | - | C_RS08560 or C_RS05045 or C_RS13075 or C_RS01780 | -
Arbutin transport via diffusion (extracellular to periplasm) | Arbutin [extracellular space] -> Arbutin [periplasm] | several | - | C_RS13075 or C_RS08560 or C_RS01780 or C_RS05045 | -
Fructoselysine transporter via diffusion (extracellular) | Fructoselysine [extracellular space] <-> Fructoselysine [periplasm] | several | - | C_RS01780 or C_RS05045 or C_RS08560 or C_RS13075 | -
D-methionine transport via diffusion (extracellular to periplasm) | D-Methionine [extracellular space] <-> D-Methionine [periplasm] | several | - | C_RS01780 or C_RS05045 or C_RS08560 or C_RS13075 | -
Galactitol transport via diffusion (extracellular to periplasm) | Galactitol [extracellular space] <-> Galactitol [periplasm] | several | - | C_RS01780 or C_RS05045 or C_RS08560 or C_RS13075 | -
Sulfate transport via diffusion (extracellular to periplasm) | Sulfate [extracellular space] <-> Sulfate [periplasm] | several | - | C_RS01780 or C_RS05045 or C_RS08560 or C_RS13075 | -
D-galacturonate transport via diffusion (extracellular to periplasm) | D-Galacturonate [extracellular space] <-> D-Galacturonate [periplasm] | several | - | C_RS01780 or C_RS05045 or C_RS08560 or C_RS13075 | -
D-fructuronate transport via diffusion (extracellular) | D-Fructuronate [extracellular space] <-> D-Fructuronate [periplasm] | several | - | C_RS01780 or C_RS05045 or C_RS08560 or C_RS13075 | -
L-arabinose transport via diffusion (extracellular to periplasm) | L-Arabinose [extracellular space] <-> L-Arabinose [periplasm] | several | - | C_RS01780 or C_RS05045 or C_RS08560 or C_RS13075 | -
D-fructose transport via diffusion (extracellular to periplasm) | D-Fructose [extracellular space] <-> D-Fructose [periplasm] | several | - | C_RS01780 or C_RS05045 or C_RS08560 or C_RS13075 | -
Calcium (Ca+2) transport via diffusion (extracellular to periplasm) | Calcium [extracellular space] <-> Calcium [periplasm] | several | 3.6.3.8 | C_RS01780 or C_RS05045 or C_RS08560 or C_RS13075 | -
Methanesulfonate transport via diffusion (extracellular to periplasm) | Methanesulfonate [extracellular space] <-> Methanesulfonate [periplasm] | several | - | C_RS01780 or C_RS05045 or C_RS08560 or C_RS13075 | -
L-methionine S-oxide diffusion (extracellular) | L-Methionine Sulfoxide [extracellular space] <-> L-Methionine Sulfoxide [periplasm] | several | - | C_RS01780 or C_RS05045 or C_RS08560 or C_RS13075 | -
Spermidine transport via diffusion (extracellular to periplasm) | Spermidine [extracellular space] <-> Spermidine [periplasm] | several | - | C_RS01780 or C_RS05045 or C_RS08560 or C_RS13075 | -
D-galactose transport via diffusion (extracellular to periplasm) | D-Galactose [extracellular space] <-> D-Galactose [periplasm] | several | - | C_RS01780 or C_RS05045 or C_RS08560 or C_RS13075 | -
D-glucosamine 6-phosphate transport via diffusion (extracellular to periplasm) | D-Glucosamine 6-phosphate [extracellular space] <-> D-Glucosamine 6-phosphate [periplasm] | several | - | C_RS01780 or C_RS05045 or C_RS08560 or C_RS13075 | -
L-fucose transport via diffusion (extracellular to periplasm) | L-Fucose [extracellular space] <-> L-Fucose [periplasm] | several | - | C_RS01780 or C_RS05045 or C_RS08560 or C_RS13075 | -
L-methionine R-oxide diffusion (extracellular) | L-methionine-R-sulfoxide [extracellular space] <-> L-methionine-R-sulfoxide [periplasm] | several | - | C_RS01780 or C_RS05045 or C_RS08560 or C_RS13075 | -
L-arginine transport via diffusion (extracellular to periplasm) | L-Arginine [extracellular space] <-> L-Arginine [periplasm] | several | - | C_RS01780 or C_RS05045 or C_RS08560 or C_RS13075 | -
Fumarate transport via diffusion (extracellular to periplasm) | Fumarate [extracellular space] <-> Fumarate [periplasm] | several | - | C_RS01780 or C_RS05045 or C_RS08560 or C_RS13075 | -
Fusidic acid transport via diffusion (extracellular to periplasm) | Fusidic acid [extracellular space] <-> Fusidic acid [periplasm] | several | - | C_RS08560 or C_RS13075 or C_RS05045 or C_RS01780 | -
L-methionine transport via diffusion (extracellular to periplasm) | L-Methionine [extracellular space] <-> L-Methionine [periplasm] | several | - | C_RS01780 or C_RS05045 or C_RS08560 or C_RS13075 | -
D-glucosamine transport via diffusion (extracellular to periplasm) | D-Glucosamine [extracellular space] <-> D-Glucosamine [periplasm] | several | - | C_RS01780 or C_RS05045 or C_RS08560 or C_RS13075 | -
Nitrious oxide transport via diffusion (extracellular to periplasm) | Nitrous oxide [extracellular space] <-> Nitrous oxide [periplasm] | several | - | C_RS01780 or C_RS05045 or C_RS08560 or C_RS13075 | -
Succinate transport via diffusion (extracellular to periplasm) | Succinate [extracellular space] <-> Succinate [periplasm] | several | - | C_RS01780 or C_RS05045 or C_RS08560 or C_RS13075 | -
Nicotinic acid transport via diffusion (extracellular to periplasm) | Nicotinate [extracellular space] <-> Nicotinate [periplasm] | several | - | C_RS01780 or C_RS05045 or C_RS08560 or C_RS13075 | -
Gamma-butyrobetaine transport via diffusion (extracellular to periplasm) | Gamma-butyrobetaine [extracellular space] <-> Gamma-butyrobetaine [periplasm] | several | - | C_RS01780 or C_RS05045 or C_RS08560 or C_RS13075 | -
Sucrose transport transport via diffusion (extracellular to periplasm) | Sucrose [extracellular space] <-> Sucrose [periplasm] | several | - | C_RS01780 or C_RS05045 or C_RS08560 or C_RS13075 | -
Cadmium (Cd+2) transport via diffusion (extracellular to periplasm) | Cadmium [extracellular space] <-> Cadmium [periplasm] | several | - | C_RS01780 or C_RS05045 or C_RS08560 or C_RS13075 | -
L-ascorbate transport via diffusion (extracellular to periplasm) | L-Ascorbate [extracellular space] <-> L-Ascorbate [periplasm] | several | - | C_RS01780 or C_RS05045 or C_RS08560 or C_RS13075 | -
Magnesium (Mg+2) transport via diffusion (extracellular to periplasm) | Magnesium [extracellular space] <-> Magnesium [periplasm] | several | - | C_RS01780 or C_RS05045 or C_RS08560 or C_RS13075 | -
D-glucose 1-phosphate transport via diffusion | D-Glucose 1-phosphate [extracellular space] <-> D-Glucose 1-phosphate [periplasm] | several | - | C_RS01780 or C_RS05045 or C_RS08560 or C_RS13075 | -
Minocycline transport via diffusion (extracellular to periplasm) | Minocycline [extracellular space] <-> Minocycline [periplasm] | several | - | C_RS08560 or C_RS13075 or C_RS05045 or C_RS01780 | -
D-sorbitol transport via diffusion (extracellular to periplasm) | D-Sorbitol [extracellular space] <-> D-Sorbitol [periplasm] | several | - | C_RS01780 or C_RS05045 or C_RS08560 or C_RS13075 | -
Sulfoaceate transport via diffusion (extracellular to periplasm) | Sulfoacetate [extracellular space] <-> Sulfoacetate [periplasm] | several | - | C_RS08560 or C_RS13075 or C_RS01780 or C_RS05045 | -
GDP transport via diffusion (extracellular to periplasm) | GDP [extracellular space] <-> GDP [periplasm] | several | - | C_RS08560 or C_RS13075 or C_RS05045 or C_RS01780 | -
L-asparagine transport via diffusion (extracellular to periplasm) | L-Asparagine [extracellular space] <-> L-Asparagine [periplasm] | several | - | C_RS01780 or C_RS05045 or C_RS08560 or C_RS13075 | -
D-tartrate transport via diffusion (extracellular to periplasm) | D-tartrate [extracellular space] <-> D-tartrate [periplasm] | several | - | C_RS08560 or C_RS13075 or C_RS01780 or C_RS05045 | -
Tartrate transport via diffusion (extracellular to periplasm) | L-tartrate [extracellular space] <-> L-tartrate [periplasm] | several | - | C_RS01780 or C_RS05045 or C_RS08560 or C_RS13075 | -
D-gluconate transport via diffusion (extracellular to periplasm) | D-Gluconate [extracellular space] <-> D-Gluconate [periplasm] | several | - | C_RS01780 or C_RS05045 or C_RS08560 or C_RS13075 | -
Taurine transport via diffusion (extracellular to periplasm) | Taurine [extracellular space] <-> Taurine [periplasm] | several | - | C_RS01780 or C_RS05045 or C_RS08560 or C_RS13075 | -
Sodium transport via diffusion (extracellular to periplasm) | Sodium [extracellular space] <-> Sodium [periplasm] | several | - | C_RS01780 or C_RS05045 or C_RS08560 or C_RS13075 | -
Thiocyanate transport via diffusion (extracellular to periplasm) | Thiocyanate [extracellular space] <-> Thiocyanate [periplasm] | several | - | C_RS01780 or C_RS05045 or C_RS08560 or C_RS13075 | -
(R)-Propane-1,2-diol transport via diffusion (extracellular to periplasm) | (R)-Propane-1,2-diol [extracellular space] <-> (R)-Propane-1,2-diol [periplasm] | several | - | C_RS01780 or C_RS05045 or C_RS08560 or C_RS13075 | -
(S)-Propane-1,2-diol transport via diffusion (extracellular to periplasm) | (S)-Propane-1,2-diol [extracellular space] <-> (S)-Propane-1,2-diol [periplasm] | several | - | C_RS01780 or C_RS05045 or C_RS08560 or C_RS13075 | -
Glycerol transport via diffusion (extracellular to periplasm) | Glycerol [extracellular space] <-> Glycerol [periplasm] | several | - | C_RS01780 or C_RS05045 or C_RS08560 or C_RS13075 | -
L-tryptophan transport via diffusion (extracellular to periplasm) | L-Tryptophan [extracellular space] <-> L-Tryptophan [periplasm] | several | - | C_RS01780 or C_RS05045 or C_RS08560 or C_RS13075 | -
23cAMP transport via diffusion (extracellular to periplasm) | 2',3'-Cyclic AMP [extracellular space] <-> 2',3'-Cyclic AMP [periplasm] | several | - | C_RS01780 or C_RS05045 or C_RS08560 or C_RS13075 | -
23cCMP transport via diffusion (extracellular to periplasm) | 2',3'-Cyclic CMP [extracellular space] <-> 2',3'-Cyclic CMP [periplasm] | several | - | C_RS01780 or C_RS05045 or C_RS08560 or C_RS13075 | -
L-Cysteinylglycine transport via diffusion (extracellular to periplasm) | Cys Gly [extracellular space] <-> Cys Gly [periplasm] | several | - | C_RS01780 or C_RS05045 or C_RS08560 or C_RS13075 | -
D-glucarate transport via diffusion (extracellular to periplasm) | D-Glucarate [extracellular space] <-> D-Glucarate [periplasm] | several | - | C_RS01780 or C_RS05045 or C_RS08560 or C_RS13075 | -
Choline transport via diffusion (extracellular to periplasm) | Choline [extracellular space] <-> Choline [periplasm] | several | - | C_RS01780 or C_RS05045 or C_RS08560 or C_RS13075 | -
D-glucuronate 1-phosphate transport via diffusion (extracellular to periplasm) | D-Glucuronate 1-phosphate [extracellular space] <-> D-Glucuronate 1-phosphate [periplasm] | several | - | C_RS01780 or C_RS05045 or C_RS08560 or C_RS13075 | -
D-glucuronat transport via diffusion (extracellular to periplasm) | D-Glucuronate [extracellular space] <-> D-Glucuronate [periplasm] | several | - | C_RS01780 or C_RS05045 or C_RS08560 or C_RS13075 | -
23cGMP transport via diffusion (extracellular to periplasm) | 2',3'-Cyclic GMP [extracellular space] <-> 2',3'-Cyclic GMP [periplasm] | several | - | C_RS01780 or C_RS05045 or C_RS08560 or C_RS13075 | -
23cUMP transport via diffusion (extracellular to periplasm) | 2',3'-Cyclic UMP [extracellular space] <-> 2',3'-Cyclic UMP [periplasm] | several | - | C_RS01780 or C_RS05045 or C_RS08560 or C_RS13075 | -
D-carnitine transport via diffusion (extracellular to periplasm) | D-Carnitine [extracellular space] <-> D-Carnitine [periplasm] | several | - | C_RS08560 or C_RS13075 or C_RS05045 or C_RS01780 | -
Ammonia transport via diffusion (extracellular to periplasm) | Ammonium [extracellular space] <-> Ammonium [periplasm] | several | - | C_RS01780 or C_RS05045 or C_RS08560 or C_RS13075 | -
2,3-diaminopropionate transport via diffusion | 2,3-diaminopropionate [extracellular space] <-> 2,3-diaminopropionate [periplasm] | several | - | C_RS01780 or C_RS05045 or C_RS08560 or C_RS13075 | -
Glycine transport via diffusion (extracellular to periplasm) | Glycine [extracellular space] <-> Glycine [periplasm] | several | - | C_RS01780 or C_RS05045 or C_RS08560 or C_RS13075 | -
L-carnitine transport via diffusion (extracellular to periplasm) | L-Carnitine [extracellular space] <-> L-Carnitine [periplasm] | several | - | C_RS01780 or C_RS05045 or C_RS08560 or C_RS13075 | -
Chitobiose transport via diffusion (extracellular to periplasm) | N,N'-diacetylchitobiose [extracellular space] <-> N,N'-diacetylchitobiose [periplasm] | several | - | C_RS13075 or C_RS05045 or C_RS08560 or C_RS01780 | -
Glucose transport via diffusion (extracellular to periplasm) | D-Glucose [extracellular space] <-> D-Glucose [periplasm] | several | - | C_RS01780 or C_RS05045 or C_RS08560 or C_RS13075 | -
Nickel transport via diffusion (extracellular to periplasm) | Nickel [extracellular space] <-> Nickel [periplasm] | several | - | C_RS01780 or C_RS05045 or C_RS08560 or C_RS13075 | -
Citrate transport via diffusion (extracellular to periplasm) | Citrate [extracellular space] <-> Citrate [periplasm] | several | - | C_RS01780 or C_RS05045 or C_RS08560 or C_RS13075 | -
Thymidine transport via diffusion (extracellular to periplasm) | Thymidine [extracellular space] <-> Thymidine [periplasm] | several | - | C_RS01780 or C_RS05045 or C_RS08560 or C_RS13075 | -
Thiosulfate transport via diffusion (extracellular to periplasm) | Thiosulfate [extracellular space] <-> Thiosulfate [periplasm] | several | - | C_RS01780 or C_RS05045 or C_RS08560 or C_RS13075 | -
Tetracycline transport via diffusion (extracellular to periplasm) | Tetracycline [extracellular space] <-> Tetracycline [periplasm] | several | - | C_RS08560 or C_RS13075 or C_RS05045 or C_RS01780 | -
Meso-2,6-Diaminoheptanedioate transport via diffusion (extracellular to periplasm) | Meso-2,6-Diaminoheptanedioate [extracellular space] <-> Meso-2,6-Diaminoheptanedioate [periplasm] | several | - | C_RS01780 or C_RS05045 or C_RS08560 or C_RS13075 | -
Cytosine transport via diffusion (extracellular to periplasm) | Cytosine [extracellular space] <-> Cytosine [periplasm] | several | - | C_RS01780 or C_RS05045 or C_RS08560 or C_RS13075 | -

Subsystem: Transport, Outer Membrane Porin